Hm629797 (MGI:MGI:5440479)
GO-CAM causal activity model. Organism: Mus musculus.

Annotated activities:
- Hm629797 acts causally upstream of or within regulation of protein transport [PMID 22665494]
- Hm629797 acts causally upstream of or within regulation of Wnt signaling pathway [PMID 22665494]
- Hm629797 acts causally upstream of or within regulation of gene expression [PMID 22665494]
- Hm629797 acts causally upstream of or within regulation of protein import into nucleus [PMID 22665494]
- Hm629797 has protein binding; input Ddx5 [PMID 22665494]